3alpha,11beta-Dihydroxy-5beta-androstane-17-one
KEGG compound C14553
Also called: 11beta-Hydroxyetiocholanolone

## Properties
Formula: C19H30O3
Exact mass: 306.2195
Mol weight: 306.4397

## Cross-references
CAS: 739-26-4
PubChem: 17395553
ChEBI: 34351
NIKKAJI: J426.683H
